EFNA2: innate immunity interactions
Curated in InnateDB. Organism: Homo sapiens.

Complex of 3 interactors (physical association; KIR3DL1 dna). electrophoretic mobility supershift assay, natural killer cell, acute lymphoblastic leukemia cell line, PMID 16818466